One subsystem of iECO103_1326, a genome-scale metabolic model of Escherichia coli O103:H2 str. 12009: 1 reaction and 5 genes.

1. Salmochelin S4 Fe III transport via ton system extracellular
   H+ [periplasm] + Salmochelin-S4-Fe-III [extracellular space] => H+ [cytosol] + Salmochelin-S4-Fe-III [periplasm]
   Genes: (fepA or cirA) and (tonB and exbD and exbB)
   MetaNetX MNXR104258

Genes: fepA, cirA, tonB, exbD, exbB

Subsystem: Transport Outer Membrane